Curated chemical-gene interactions, Comparative Toxicogenomics Database (part 2 of 4)
Organism: Homo sapiens

- Rosiglitazone promotes the reaction [the compound results in increased activity of MAPK3 protein] (PMID 24793810)
- U 0126 inhibits the reaction [the compound results in increased phosphorylation of MAPK3 protein] (PMID 28112198)
- AG 1879 affects the reaction [the compound results in increased expression of MMP2 protein] (PMID 32956863)
- [AG 1879 co-treated with Fulvestrant] inhibits the reaction [the compound results in increased expression of MMP2 protein] (PMID 32956863)
- Fulvestrant inhibits the reaction [the compound results in increased expression of MMP2 protein] (PMID 32956863)
- coenzyme Q10 inhibits the reaction [the compound results in increased activity of MPO protein] (PMID 26519479)
- [Melatonin co-treated with coenzyme Q10 co-treated with vinpocetine] inhibits the reaction [the compound results in increased activity of MPO protein] (PMID 26519479)
- Melatonin inhibits the reaction [the compound results in increased activity of MPO protein] (PMID 26519479)
- [[the compound co-treated with decamethrin co-treated with polymarcine co-treated with Glyphosate] results in decreased susceptibility to Cisplatin] which results in increased expression of MVP mRNA (PMID 32800223)
- [[the compound co-treated with decamethrin co-treated with polymarcine co-treated with Glyphosate] results in decreased susceptibility to Fluorouracil] which results in increased expression of MVP mRNA (PMID 32800223)
- [[the compound co-treated with decamethrin co-treated with polymarcine co-treated with Glyphosate] results in decreased susceptibility to Temozolomide] which results in increased expression of MVP mRNA (PMID 32800223)
- MZF1-AS1 gene mutant form results in decreased susceptibility to the compound (PMID 26299976)
- 3-methyladenine inhibits the reaction [the compound results in decreased expression of NDUFS3 protein] (PMID 26070385)
- PRKN protein inhibits the reaction [the compound results in decreased expression of NDUFS3 protein] (PMID 26070385)
- Acetylcysteine affects the reaction [the compound affects the expression of NFE2L2 protein] (PMID 33930485)
- the compound results in increased expression of and affects the localization of NFE2L2 protein (PMID 23850137)
- NFE2L2 protein inhibits the reaction [the compound results in increased expression of NLRP3 mRNA] (PMID 30835941)
- NFE2L2 protein inhibits the reaction [the compound results in increased expression of NLRP3 protein] (PMID 30835941)
- SIRT1 protein inhibits the reaction [the compound results in decreased expression of NFE2L2 mRNA] (PMID 30835941)
- SIRT1 protein inhibits the reaction [the compound results in decreased expression of NFE2L2 protein] (PMID 30835941)
- Acetylcysteine inhibits the reaction [the compound results in increased expression of NLRP3 protein] (PMID 26435000)
- MitoTEMPO inhibits the reaction [the compound results in increased expression of NLRP3 protein] (PMID 26435000)
- the compound binds to and results in increased activity of NR1I2 protein (PMID 16054614, 21115097)
- U 0126 inhibits the reaction [the compound results in increased expression of PAX6 mRNA] (PMID 28112198)
- the compound inhibits the reaction [Progesterone binds to PGR protein] (PMID 31889325)
- the compound metabolite inhibits the reaction [Progesterone binds to PGR protein] (PMID 31889325)
- [[the compound co-treated with decamethrin co-treated with polymarcine co-treated with Glyphosate] results in decreased susceptibility to Temozolomide] which results in decreased expression of PMAIP1 mRNA (PMID 32800223)
- the compound affects the expression of and results in increased activity of PON1 protein (PMID 26948828)
- PON1 gene polymorphism affects the susceptibility to the compound (PMID 19907334)
- PON1 protein affects the metabolism of the compound (PMID 16002382)
- PON1 protein polymorphism affects the susceptibility to the compound (PMID 31981688)
- PON1 protein polymorphism results in increased susceptibility to the compound (PMID 16007003)
- PON1 protein results in increased hydrolysis of the compound (PMID 16331452)
- PON1 protein results in increased susceptibility to the compound (PMID 20176005)
- Plicamycin inhibits the reaction [the compound results in increased expression of PON2 mRNA] (PMID 24979751)
- Rosiglitazone inhibits the reaction [the compound results in decreased expression of PPARG protein] (PMID 24793810)
- SIRT1 protein inhibits the reaction [the compound results in decreased expression of PPARGC1A mRNA] (PMID 30835941)
- SIRT1 protein inhibits the reaction [the compound results in decreased expression of PPARGC1A protein] (PMID 30835941)
- PPTC7 gene mutant form results in decreased susceptibility to the compound (PMID 26299976)
- 2-methyl-2H-pyrazole-3-carboxylic acid (2-methyl-4-o-tolylazophenyl)amide inhibits the reaction [the compound results in increased expression of PTGS2 protein] (PMID 34424684)
- Acetylcysteine inhibits the reaction [the compound results in increased expression of PTGS2 protein] (PMID 24793810)
- alpha-naphthoflavone inhibits the reaction [the compound results in increased expression of PTGS2 protein] (PMID 32526215)
- Fulvestrant promotes the reaction [the compound results in increased expression of PTGS2 protein] (PMID 32526215)
- [Meloxicam results in decreased activity of PTGS2 protein] which results in decreased susceptibility to the compound (PMID 23416140)
- omega-N-Methylarginine inhibits the reaction [the compound results in increased expression of PTGS2 protein] (PMID 32526215)
- pyrazolanthrone inhibits the reaction [the compound results in increased expression of PTGS2 protein] (PMID 23416140)
- Rosiglitazone inhibits the reaction [the compound results in increased expression of PTGS2 protein] (PMID 24793810)
- SB 203580 inhibits the reaction [the compound results in increased expression of PTGS2 protein] (PMID 23416140)
- SN50 peptide inhibits the reaction [the compound results in increased expression of PTGS2 protein] (PMID 24793810)
- U 0126 inhibits the reaction [the compound results in increased expression of PTGS2 protein] (PMID 23416140)
- Acetylcysteine inhibits the reaction [the compound results in increased expression of PYCARD protein] (PMID 26435000)
- MitoTEMPO inhibits the reaction [the compound results in increased expression of PYCARD protein] (PMID 26435000)
- the compound inhibits the reaction [SLC22A2 protein results in increased uptake of Tetraethylammonium] (PMID 23770354)
- the compound results in increased expression of and affects the localization of SNAI2 protein (PMID 32956863, 39832751)
- Acetylcysteine inhibits the reaction [the compound results in increased expression of TNF protein] (PMID 24793810)
- [[the compound co-treated with decamethrin co-treated with polymarcine co-treated with Glyphosate] results in decreased susceptibility to Temozolomide] which results in decreased expression of TNF mRNA (PMID 32800223)
- coenzyme Q10 inhibits the reaction [the compound results in increased secretion of TNF protein] (PMID 26519479)
- [Melatonin co-treated with coenzyme Q10 co-treated with vinpocetine] inhibits the reaction [the compound results in increased secretion of TNF protein] (PMID 26519479)
- Melatonin inhibits the reaction [the compound results in increased secretion of TNF protein] (PMID 26519479)
- Rosiglitazone inhibits the reaction [the compound results in increased expression of TNF protein] (PMID 24793810)
- TNF protein affects the reaction [the compound affects the expression of TNF mRNA] (PMID 19589100, 19589100)
- [[the compound co-treated with decamethrin co-treated with polymarcine co-treated with Glyphosate] results in decreased susceptibility to Fluorouracil] which results in decreased expression of TNFRSF10A mRNA (PMID 32800223)
- [[the compound co-treated with decamethrin co-treated with polymarcine co-treated with Glyphosate] results in decreased susceptibility to Temozolomide] which results in decreased expression of TNFRSF10A mRNA (PMID 32800223)
- [[the compound co-treated with decamethrin co-treated with polymarcine co-treated with Glyphosate] results in decreased susceptibility to Cisplatin] which results in decreased expression of TNFRSF10B mRNA (PMID 32800223)
- [[the compound co-treated with decamethrin co-treated with polymarcine co-treated with Glyphosate] results in decreased susceptibility to Fluorouracil] which results in decreased expression of TNFRSF10B mRNA (PMID 32800223)
- [[the compound co-treated with decamethrin co-treated with polymarcine co-treated with Glyphosate] results in decreased susceptibility to Temozolomide] which results in decreased expression of TNFRSF10B mRNA (PMID 32800223)
- benzyloxycarbonylleucyl-leucyl-leucine aldehyde inhibits the reaction [the compound results in decreased expression of TP53 protein] (PMID 27993609)
- [[the compound co-treated with decamethrin co-treated with polymarcine co-treated with Glyphosate] results in decreased susceptibility to Cisplatin] which results in decreased expression of TP53 mRNA (PMID 32800223)
- [[the compound co-treated with decamethrin co-treated with polymarcine co-treated with Glyphosate] results in decreased susceptibility to Fluorouracil] which results in decreased expression of TP53 mRNA (PMID 32800223)
- [[the compound co-treated with decamethrin co-treated with polymarcine co-treated with Glyphosate] results in decreased susceptibility to Temozolomide] which results in decreased expression of TP53 mRNA (PMID 32800223)
- Cycloheximide promotes the reaction [the compound results in decreased expression of TP53 protein] (PMID 27993609)
- [Endosulfan co-treated with the compound co-treated with Atrazine] results in increased expression of UGT1A1 mRNA (PMID 24343343)
- [Endosulfan co-treated with the compound] results in increased expression of UGT1A1 mRNA (PMID 24343343)
- alpha-naphthoflavone inhibits the reaction [the compound results in increased expression of VEGFA protein] (PMID 38844257)
- alpha-naphthoflavone promotes the reaction [the compound results in increased expression of VEGFA protein] (PMID 32526215)
- aminoflavone inhibits the reaction [the compound results in increased expression of VEGFA protein] (PMID 38844257)
- the compound results in increased expression of and results in increased secretion of VEGFA protein (PMID 32526215, 38844257)
- Fulvestrant affects the reaction [the compound results in increased expression of VEGFA protein] (PMID 32526215)
- omega-N-Methylarginine inhibits the reaction [the compound results in increased expression of VEGFA protein] (PMID 32526215)
- [AG 1879 co-treated with Fulvestrant] inhibits the reaction [the compound results in increased expression of VIM protein] (PMID 32956863)
- AG 1879 inhibits the reaction [the compound results in increased expression of VIM protein] (PMID 32956863)
- [[the compound co-treated with decamethrin co-treated with polymarcine co-treated with Glyphosate] results in decreased susceptibility to Fluorouracil] which results in increased expression of XIAP mRNA (PMID 32800223)

Effects on cell and tissue processes:
- [Maneb co-treated with mancozeb co-treated with iprodione co-treated with enilconazole co-treated with the compound co-treated with Diazinon co-treated with Dimethoate] affects acetaldehyde metabolic process, in Bone Marrow, Mesenchymal Stem Cells, Cells, Cultured (PMID 34830855)
- [[Maneb co-treated with mancozeb co-treated with iprodione co-treated with enilconazole co-treated with the compound co-treated with Diazinon co-treated with Dimethoate] affects acetaldehyde metabolic process] which results in increased abundance of Acetaldehyde, in Bone Marrow, Mesenchymal Stem Cells, Cells, Cultured (PMID 34830855)
- the compound affects acetylcholine metabolic process, in MCF-7 Cells (PMID 33930485)
- the compound affects acetylcholine metabolic process, in Breast, Cell Line, Tumor (PMID 33930485)
- [the compound affects acetylcholine metabolic process] which results in increased abundance of Acetylcholine, in MCF-7 Cells (PMID 33930485)
- [the compound affects acetylcholine metabolic process] which results in increased abundance of Acetylcholine, in Breast, Cell Line, Tumor (PMID 33930485)
- the compound results in decreased acetylcholinesterase activity, in Lymphocytes, Cells, Cultured (PMID 26519479)
- coenzyme Q10 inhibits the reaction [the compound results in decreased acetylcholinesterase activity], in Lymphocytes, Cells, Cultured (PMID 26519479)
- [Melatonin co-treated with coenzyme Q10 co-treated with vinpocetine] inhibits the reaction [the compound results in decreased acetylcholinesterase activity], in Lymphocytes, Cells, Cultured (PMID 26519479)
- Melatonin inhibits the reaction [the compound results in decreased acetylcholinesterase activity], in Lymphocytes, Cells, Cultured (PMID 26519479)
- the compound results in increased activation of cysteine-type endopeptidase activity involved in apoptotic process, in Liver, Hematopoietic Stem Cells (PMID 26198043)
- the compound affects activation of cysteine-type endopeptidase activity involved in apoptotic process by cytochrome c, in Cell Line, Tumor (PMID 23416140)
- the compound results in decreased activation of protein kinase B activity, in Neural Stem Cells, Cell Line, Tumor (PMID 36058312)
- the compound results in increased adenylate cyclase-inhibiting G protein-coupled acetylcholine receptor signaling pathway, in Neural Stem Cells, Cell Line, Tumor (PMID 36058312)
- the compound results in decreased antioxidant activity, in Lymphocytes, Cells, Cultured (PMID 26519479)
- coenzyme Q10 inhibits the reaction [the compound results in decreased antioxidant activity], in Lymphocytes, Cells, Cultured (PMID 26519479)
- [Melatonin co-treated with coenzyme Q10 co-treated with vinpocetine] inhibits the reaction [the compound results in decreased antioxidant activity], in Lymphocytes, Cells, Cultured (PMID 26519479)
- Melatonin inhibits the reaction [the compound results in decreased antioxidant activity], in Lymphocytes, Cells, Cultured (PMID 26519479)
- PON1 protein polymorphism affects the reaction [the compound results in increased apoptotic chromosome condensation], in Hippocampus, Neurons (PMID 31981688)
- the compound results in increased apoptotic nuclear changes, in Neural Stem Cells, Cell Line (PMID 31136966)
- the compound results in decreased apoptotic process, in Breast, Cell Line, Tumor (PMID 35457321)
- the compound results in increased apoptotic process, in Neurons, Cell Line (PMID 14976342)
- the compound results in increased apoptotic process, in Brain, Cell Line, Tumor (PMID 24793810)
- the compound results in increased apoptotic process, in Skin, Keratinocytes, Cell Line (PMID 26435000)
- the compound results in increased apoptotic process, in Chorionic Villi, Stromal Cells (PMID 28549829)
- the compound results in increased apoptotic process, in Neurons, Cell Line, Tumor (PMID 30835941)
- the compound results in increased apoptotic process, in Lymphocytes, Cells, Cultured (PMID 26519479)
- coenzyme Q10 inhibits the reaction [the compound results in increased apoptotic process], in Lymphocytes, Cells, Cultured (PMID 26519479)
- [Melatonin co-treated with coenzyme Q10 co-treated with vinpocetine] inhibits the reaction [the compound results in increased apoptotic process], in Lymphocytes, Cells, Cultured (PMID 26519479)
- MitoTEMPO inhibits the reaction [the compound results in increased apoptotic process], in Skin, Keratinocytes, Cell Line (PMID 26435000)
- NFE2L2 protein inhibits the reaction [the compound results in increased apoptotic process], in Neurons, Cell Line, Tumor (PMID 30835941)
- Rosiglitazone inhibits the reaction [the compound results in increased apoptotic process], in Brain, Cell Line, Tumor (PMID 24793810)
- Rotenone promotes the reaction [the compound results in increased apoptotic process], in Neurons, Cell Line (PMID 14976342)
- the compound affects arylesterase activity, in Retina, Cell Line (PMID 24979751)
- [the compound results in increased positive regulation of hydrolase activity] which results in increased arylesterase activity, in Neural Stem Cells, Cell Line, Tumor (PMID 36058312)
- the compound results in increased astrocyte development, in Induced Pluripotent Stem Cells, Neural Stem Cells, Astrocytes (PMID 33011216)
- the compound results in increased astrocyte fate commitment, in Neural Stem Cells, Cell Line (PMID 31136966)
- the compound affects ATP metabolic process, in Induced Pluripotent Stem Cells (PMID 32949729)
- the compound affects ATP metabolic process, in Neural Stem Cells (PMID 32949729)
- the compound affects ATP metabolic process, in MCF-7 Cells, Intracellular Space (PMID 35457321)
- [the compound affects ATP metabolic process] which results in decreased abundance of Adenosine Triphosphate, in Induced Pluripotent Stem Cells (PMID 32949729)
- [the compound affects ATP metabolic process] which results in decreased abundance of Adenosine Triphosphate, in Neural Stem Cells (PMID 32949729)
- [the compound affects ATP metabolic process] which results in decreased abundance of Adenosine Triphosphate, in MCF-7 Cells, Intracellular Space (PMID 35457321)
- the compound affects behavior (PMID 27773359)
- the compound results in decreased calcium-dependent ATPase activity, in Erythrocytes (PMID 29736246)
- [Magnesium Chloride results in increased abundance of Magnesium] inhibits the reaction [the compound results in decreased calcium-dependent ATPase activity], in Erythrocytes (PMID 29736246)
- the compound results in decreased cell-cell junction maintenance, in Cerebral Cortex, Capillaries, Endothelial Cells, Cell Line (PMID 36167171)
- the compound results in increased cell cycle process, in Colon, Cell Line, Tumor (PMID 26514924)
- [the compound co-treated with PON2 mutant form] results in increased cell death, in Retina, Cell Line (PMID 24979751)
- the compound results in increased cell death, in Monocytes, Cell Line, Tumor (PMID 23994500)
- the compound results in increased cell death, in Lung, Cell Line, Tumor (PMID 19589100)
- the compound results in increased cell death, in Jurkat Cells (PMID 19589100)
- the compound results in increased cell death, in Blood, Leukocytes, Mononuclear (PMID 19589100)
- TNF protein affects the reaction [the compound results in increased cell death], in Lung, Cell Line, Tumor (PMID 19589100)
- the compound results in increased cell growth, in A549 Cells (PMID 28887667)
- 2-chloro-5-nitrobenzanilide inhibits the reaction [Rosiglitazone inhibits the reaction [the compound results in decreased cell population proliferation]], in Brain, Cell Line, Tumor (PMID 24793810)
- 2-methyl-2H-pyrazole-3-carboxylic acid (2-methyl-4-o-tolylazophenyl)amide inhibits the reaction [the compound results in increased cell population proliferation], in MCF-7 Cells (PMID 34424684)
- 2-methyl-2H-pyrazole-3-carboxylic acid (2-methyl-4-o-tolylazophenyl)amide inhibits the reaction [the compound results in increased cell population proliferation], in Breast, Cell Line, Tumor (PMID 34424684)
- the compound affects cell population proliferation, in MCF-7 Cells (PMID 35457321)
- the compound results in decreased cell population proliferation, in Brain, Cell Line, Tumor (PMID 24793810)
- the compound results in decreased cell population proliferation, in Breast, Cell Line, Tumor (PMID 35457321)
- the compound results in increased cell population proliferation, in Colon, Cell Line, Tumor (PMID 26514924)
- the compound results in increased cell population proliferation, in Colon, Cell Line (PMID 26514924)
- the compound results in increased cell population proliferation, in MCF-7 Cells (PMID 34424684)
- the compound results in increased cell population proliferation, in Breast, Cell Line, Tumor (PMID 34424684, 39832751)
- [Maneb co-treated with mancozeb co-treated with iprodione co-treated with enilconazole co-treated with the compound co-treated with Diazinon co-treated with Dimethoate] results in decreased cell population proliferation, in Bone Marrow, Mesenchymal Stem Cells, Cells, Cultured (PMID 34830855)
- Rosiglitazone inhibits the reaction [the compound results in decreased cell population proliferation], in Brain, Cell Line, Tumor (PMID 24793810)
- RTKI cpd inhibits the reaction [the compound results in increased cell population proliferation], in Colon, Cell Line, Tumor (PMID 26514924)
- RTKI cpd inhibits the reaction [the compound results in increased cell population proliferation], in Colon, Cell Line (PMID 26514924)
- SN50 peptide inhibits the reaction [the compound results in decreased cell population proliferation], in Brain, Cell Line, Tumor (PMID 24793810)
- U 0126 inhibits the reaction [the compound results in increased cell population proliferation], in Colon, Cell Line, Tumor (PMID 26514924)
- U 0126 inhibits the reaction [the compound results in increased cell population proliferation], in Colon, Cell Line (PMID 26514924)
- Acetylcysteine inhibits the reaction [the compound results in increased cellular metabolic process], in MCF-7 Cells (PMID 33930485)
- Acetylcysteine inhibits the reaction [the compound results in increased cellular metabolic process], in Breast, Cell Line, Tumor (PMID 33930485)
- ACHE protein affects the reaction [the compound results in increased cellular metabolic process], in MCF-7 Cells (PMID 33930485)
- ACHE protein affects the reaction [the compound results in increased cellular metabolic process], in Breast, Cell Line, Tumor (PMID 33930485)
- Atropine inhibits the reaction [the compound results in increased cellular metabolic process], in MCF-7 Cells (PMID 33930485)
- Atropine inhibits the reaction [the compound results in increased cellular metabolic process], in Breast, Cell Line, Tumor (PMID 33930485)
- [CHD8 protein affects the susceptibility to the compound] which affects cellular metabolic process, in Neural Stem Cells, Cell Line (PMID 34259569)
- the compound results in decreased cellular metabolic process, in Neurons, Cell Line, Tumor (PMID 30835941)
- the compound results in decreased cellular metabolic process, in MCF-7 Cells (PMID 35457321)
- the compound results in decreased cellular metabolic process, in Breast, Cell Line, Tumor (PMID 35457321)
- the compound results in increased cellular metabolic process, in MCF-7 Cells (PMID 33930485)
- the compound results in increased cellular metabolic process, in Breast, Cell Line, Tumor (PMID 33930485)
- CTNNB1 protein affects the reaction [the compound results in increased cellular metabolic process], in MCF-7 Cells (PMID 33930485)
- CTNNB1 protein affects the reaction [the compound results in increased cellular metabolic process], in Breast, Cell Line, Tumor (PMID 33930485)
- the compound results in increased cellular response to DNA damage stimulus, in A549 Cells (PMID 30981936)
- the compound results in increased cellular response to DNA damage stimulus, in Fetus, Mesencephalon, Cell Line, Transformed (PMID 29859868)
- the compound affects cellular response to UV-B, in Keratinocytes, Cell Line (PMID 30765052)
- the compound affects cellular response to UV-B, in Fibroblasts, Cells, Cultured (PMID 30765052)
- [the compound affects cellular response to UV-B] which results in increased expression of VDR mRNA, in Keratinocytes, Cell Line (PMID 30765052)
- [the compound affects cellular response to UV-B] which results in increased expression of VDR mRNA, in Fibroblasts, Cells, Cultured (PMID 30765052)
- [the compound affects cellular response to UV-B] which results in increased expression of VDR protein, in Keratinocytes, Cell Line (PMID 30765052)
- [the compound affects cellular response to UV-B] which results in increased expression of VDR protein, in Fibroblasts, Cells, Cultured (PMID 30765052)
- [Maneb co-treated with mancozeb co-treated with iprodione co-treated with enilconazole co-treated with the compound co-treated with Diazinon co-treated with Dimethoate] results in increased cellular senescence, in Bone Marrow, Mesenchymal Stem Cells, Cells, Cultured (PMID 34830855)
- the compound results in decreased cholinesterase activity, in Blood (PMID 34200920)
- the compound results in decreased cholinesterase activity, in Plasma (PMID 29729306, 29736246)
- the compound results in decreased cholinesterase activity, in Erythrocytes (PMID 29736246)
- [Magnesium Chloride results in increased abundance of Magnesium] inhibits the reaction [the compound results in decreased cholinesterase activity], in Plasma (PMID 29736246)
- [Magnesium Chloride results in increased abundance of Magnesium] inhibits the reaction [the compound results in decreased cholinesterase activity], in Erythrocytes (PMID 29736246)
- the compound results in decreased cognition, in Brain (PMID 27773359)
- the compound results in decreased cognition (PMID 33540251)
- the compound results in decreased dendritic cell dendrite, in Monocytes, Cell Line, Tumor (PMID 23994500)
- the compound results in increased detection of oxidative stress, in Brain, Cell Line, Tumor (PMID 24793810)
- the compound results in increased detection of oxidative stress, in Skin, Keratinocytes, Mitochondria, Cell Line (PMID 26435000)
- Rosiglitazone inhibits the reaction [the compound results in increased detection of oxidative stress], in Brain, Cell Line, Tumor (PMID 24793810)
- the compound results in increased DNA biosynthetic process, in A549 Cells (PMID 30981936)
- [Maneb co-treated with mancozeb co-treated with iprodione co-treated with enilconazole co-treated with the compound co-treated with Diazinon co-treated with Dimethoate] results in increased DNA catabolic process, endonucleolytic, in Bone Marrow, Mesenchymal Stem Cells, Cells, Cultured (PMID 34830855)
- [[Maneb co-treated with mancozeb co-treated with iprodione co-treated with enilconazole co-treated with the compound co-treated with Diazinon co-treated with Dimethoate] results in increased DNA catabolic process, endonucleolytic] which results in increased expression of H2AX protein, in Bone Marrow, Mesenchymal Stem Cells, Cells, Cultured (PMID 34830855)
- 1,2-Dihydroxybenzene-3,5-Disulfonic Acid Disodium Salt inhibits the reaction [the compound results in increased DNA modification], in Bronchi, Epithelial Cells, Cell Line (PMID 29359425)
- 1,2-Dihydroxybenzene-3,5-Disulfonic Acid Disodium Salt inhibits the reaction [[the compound results in increased DNA modification] which results in increased oxidation of Purines], in Bronchi, Epithelial Cells, Cell Line (PMID 29359425)
- 1,2-Dihydroxybenzene-3,5-Disulfonic Acid Disodium Salt inhibits the reaction [[the compound results in increased DNA modification] which results in increased oxidation of Pyrimidines], in Bronchi, Epithelial Cells, Cell Line (PMID 29359425)
- Acetylcysteine inhibits the reaction [the compound results in increased DNA modification], in Bronchi, Epithelial Cells, Cell Line (PMID 29359425)
- Acetylcysteine inhibits the reaction [[the compound results in increased DNA modification] which results in increased oxidation of Purines], in Bronchi, Epithelial Cells, Cell Line (PMID 29359425)
- Acetylcysteine inhibits the reaction [[the compound results in increased DNA modification] which results in increased oxidation of Pyrimidines], in Bronchi, Epithelial Cells, Cell Line (PMID 29359425)
- the compound results in increased DNA modification, in Neural Stem Cells, Cell Line, Tumor (PMID 29359425)
- the compound results in increased DNA modification, in Bronchi, Epithelial Cells, Cell Line (PMID 29359425)
- the compound results in increased DNA modification, in Lung, Cell Line, Tumor (PMID 33078895)
- [the compound results in increased DNA modification] which results in increased abundance of 8-Hydroxy-2'-Deoxyguanosine, in Lung, Cell Line, Tumor (PMID 33078895)
- [the compound results in increased DNA modification] which results in increased oxidation of Purines, in Bronchi, Epithelial Cells, Cell Line (PMID 29359425)
- [the compound results in increased DNA modification] which results in increased oxidation of Purines, in Neural Stem Cells, Cell Line, Tumor (PMID 29359425)
- [the compound results in increased DNA modification] which results in increased oxidation of Pyrimidines, in Bronchi, Epithelial Cells, Cell Line (PMID 29359425)
- [the compound results in increased DNA modification] which results in increased oxidation of Pyrimidines, in Neural Stem Cells, Cell Line, Tumor (PMID 29359425)
- the compound inhibits the reaction [[ETV2 protein co-treated with GATA2 protein] results in increased endothelial to hematopoietic transition], in Pluripotent Stem Cells (PMID 31404653)
- the compound affects estrogen secretion, in MCF-7 Cells, Extracellular Fluid (PMID 35457321)
- the compound affects estrogen secretion, in Breast, Cell Line, Tumor, Extracellular Fluid (PMID 35457321)
- [the compound affects estrogen secretion] which results in increased secretion of Estradiol, in MCF-7 Cells, Extracellular Fluid (PMID 35457321)
- [the compound affects estrogen secretion] which results in increased secretion of Estradiol, in Breast, Cell Line, Tumor, Extracellular Fluid (PMID 35457321)
- CHD8 protein affects the reaction [[the compound affects folic acid metabolic process] which results in increased abundance of Folic Acid], in Neural Stem Cells, Cell Line (PMID 34259569)
- the compound affects folic acid metabolic process, in Neural Stem Cells, Cell Line (PMID 34259569)
- [the compound affects folic acid metabolic process] which results in increased abundance of Folic Acid, in Neural Stem Cells, Cell Line (PMID 34259569)
- the compound affects the reaction [[CHD8 protein affects gamma-aminobutyric acid metabolic process] which affects the abundance of gamma-Aminobutyric Acid], in Neural Stem Cells, Cell Line (PMID 34259569)
- the compound results in decreased glutathione biosynthetic process, in Placenta, Cell Line, Tumor (PMID 23850137)
- the compound results in decreased glutathione biosynthetic process, in Retina, Cell Line (PMID 24979751)

Compound: Chlorpyrifos (MeSH D004390)
